Organism: Citrobacter koseri (strain ATCC BAA-895 / CDC 4225-83 / SGSC4696)

Member: Bifunctional protein FolD, gene folD (CKO_02629), UniProt A8AJS4, EC 1.5.1.5, 3.5.4.9
  (6R)-5,10-methylene-5,6,7,8-tetrahydrofolate + NADP(+) = (6R)-5,10-methenyltetrahydrofolate + NADPH [RHEA:22812]
  (6R)-5,10-methenyltetrahydrofolate + H2O = (6R)-10-formyltetrahydrofolate + H(+) [RHEA:23700]
  Function: Catalyzes the oxidation of 5,10-methylenetetrahydrofolate to 5,10-methenyltetrahydrofolate and then the hydrolysis of 5,10-methenyltetrahydrofolate to 10-formyltetrahydrofolate.
  Evidence for the pathway: by sequence model
Member: Serine hydroxymethyltransferase, gene glyA (CKO_00237), UniProt A8AD38, EC 2.1.2.1
  (6R)-5,10-methylene-5,6,7,8-tetrahydrofolate + glycine + H2O = (6S)-5,6,7,8-tetrahydrofolate + L-serine [RHEA:15481]
  Cofactors: pyridoxal 5'-phosphate
  Location: Cytoplasm
  Function: Catalyzes the reversible interconversion of serine and glycine with tetrahydrofolate (THF) serving as the one-carbon carrier. This reaction serves as the major source of one-carbon groups required for the biosynthesis of purines, thymidylate, methionine, and other important biomolecules. Also exhibits THF-independent aldolase activity toward beta-hydroxyamino acids, producing glycine and aldehydes, via a retro-aldol mechanism.
  Evidence for the pathway: by sequence model

Pathway: tetrahydrofolate interconversion (one-carbon metabolism) in Citrobacter koseri (strain ATCC BAA-895 / CDC 4225-83 / SGSC4696).
